SynGO synapse annotation of Dbn1
GO-CAM causal activity model. Organism: Rattus norvegicus.
Rationale: This paper demonstrates localization of drebrin A in dendritic spines in the cerebral cortex using confocal and electron microscopy (figures 3,4, 5). This paper also presents data that Drebrin A co-sediments with other actin-binding proteins in the insoluble fraction (figure 6). And, immuno-EM labeling on synaptosomes showed Drebrin A labeling on filamentous materials that were associated with postsynaptic densities (figure 7). Finally, biochemical evidence is provided that drebrin interacts with actin and the actin-binding proteins gelsolin and myosin II (figure 8). Together these data indicate that Drebrin A is bound to the postsynaptic actin cytoskeleton.. Experimental description: from M&M: "Ten-week-old Wistar rats were perfused with 4% paraformaldehyde in 0.1 m phosphate buffer, pH 7.2.[.,..]"

Annotated activities:
1. activity of Dbn1 [cell fractionation, cell-based assay, confocal microscopy, direct assay, electron microscopy, immunodetection assay, qualitative western immunoblotting: PMID 8929425]
   occurs in: postsynaptic actin cytoskeleton (part of glutamatergic synapse (part of neocortex)) [PMID 8929425]

Gene products: Dbn1